# 4'-phosphooxetanocin A phosphatase
EC 3.1.3.112
Class: Hydrolases > Acting on ester bonds > Phosphoric-monoester hydrolases
Systematic name: [(2S,3R,4R)-4-(6-aminopurin-9-yl)-3-(hydroxymethyl)oxetan-2-yl]methyl phosphate phosphohydrolase
Also called: oxsA (gene name)

[Reaction]
4'-phosphooxetanocin A + H2O = oxetanocin A + phosphate

[Reactions in KEGG]
4'-Phosphooxetanocin A + H2O <=> Oxetanocin A + Orthophosphate (R13364)

[Substrates]
4'-phosphooxetanocin A; H2O

[Products]
oxetanocin A; phosphate

[Comment]
The enzyme can catalyse the sequential hydrolysis of tri-, di-, and mono-phosphorylated oxetanocin A compounds, releasing one molecule of inorganic phosphate at a time. The active site switches from a dinuclear to a mononuclear metal center as phosphates are eliminated from the substrate.

[Orthologs]
4'-phosphooxetanocin A phosphatase (oxsA, K27843)

[History]
EC 3.1.3.112 created 2024

[References]
Bridwell-Rabb J et al. A B(12)-dependent radical SAM enzyme involved in oxetanocin A biosynthesis. Nature 544:322-326 (2017) PMID:28346939
